Relations of Homo sapiens ABHD5 in HumanCyc, through Pathway Commons
The pairs below are inferred automatically from reactions and complexes. Any citations are for those, not for the pair itself.

ABHD5 catalyses a step that follows the step catalysed by AGK; ENPP2 [PMID 14998370].
ABHD5 catalyses a step that precedes the step catalysed by AACS; ABHD14B [PMID 31478652]; ACAA1 [PMID 6766863, 11330072]; ACAA2 [PMID 18371312]; ACAT1 [PMID 5725512, 17371050]; ACAT2 [PMID 15733928]; ACLY [PMID 22718913]; ACSBG1; ACSBG2; ACSF3 [PMID 21846720]; ACSL1 [PMID 10548543]; ACSL3; ACSL6 [PMID 15655248]; ACSM1 [PMID 10434065, 11470804]; ACSM3; ACSM4; ACSM5; ACSM6; ACSS1; ACSS2 [PMID 10843999]; ACSS3; ALDH1B1; ALDH3A1; ALDH3B1; ALDH3B2.
ABHD5 catalyses a step that precedes the step catalysed by ALDH6A1 [PMID 1527093, 10947204]; BCKDHA [PMID 2365818, 3718468, 9621512]; BCKDHB [PMID 2365818, 3718468, 9621512]; CPT1A [PMID 9691089]; CPT1B [PMID 9344464]; CPT1C; CPT2 [PMID 1528846]; DBT [PMID 2365818, 3718468, 9621512]; DHTKD1 [PMID 23141293]; DLD [PMID 2365818, 3718468, 9621512]; HADHB [PMID 7639525]; SCP2 [PMID 10706581]; SLC27A2 [PMID 10198260, 21683154]; SLC27A4 [PMID 15653672]; SLC27A5.